Text mining of the figure suggests these Homo sapiens genes: EGF, EGFR, JAK2, STAT3
Text mining of the figure suggests these Mus musculus genes: Egf, Egfr, Jak2, Stat3

Caption: The molecular regulatory mechanism underlying UA’s anticancer activity in NSCLC cells, and UA’s inhibition of the EGFR/JAK2/STAT3 signaling pathway and PD-L1. Continuous black point arrow denotes the activity of UA, dotted point arrows denotes blockage of signals, and red block arrow denotes the inhibition of EGFR signaling by UA.
Paper: Antitumor Effects of Ursolic Acid through Mediating the Inhibition of STAT3/PD-L1 Signaling in Non-Small Cell Lung Cancer Cells. Dong Young Kang, et al. Biomedicines. 2021 Mar;9(3):297. PMC7998465, F7
Pathway figure: Molecular regulatory mechanism underlying UA’s anticancer activity in NSCLC cells, and UA’s inhibition of the EGFR/JAK2/STAT3 signaling pathway and PD-L1
